Organism: Homo sapiens
Source: UniProt location, features

Members (3):
CLEC4A, COL23A1, COMT

Category: Single-pass type II membrane protein;Extracellular side